# fructose PTS system EIID component
KEGG ortholog K02771
Symbol: levG

Reactions catalysed
Protein N(pi)-phospho-L-histidine + D-Fructose <=> Protein histidine + D-Fructose 1-phosphate (R03232)

Pathways
Fructose and mannose metabolism (map00051)
Phosphotransferase system (PTS) (map02060)

Functional classification
KEGG Orthology (KO) > Brite Hierarchies > Protein families: signaling and cellular processes > Transporters
Transporters > Phosphotransferase system (PTS) > Enzyme II > Fructose-specific II component

Genes in model organisms
Bacillus subtilis subsp. subtilis 168: levG

Cross-references
COG: COG3716
GO: 0008982
TC: 4.A.6.1.2

References
Martin-Verstraete I et al. Levanase operon of Bacillus subtilis includes a fructose-specific phosphotransferase system regulating the expression of the operon. J Mol Biol 214:657-71 (1990) PMID:2117666
